Curated chemical-gene interactions, Comparative Toxicogenomics Database
Organism: organism not stated

The compound binds to protein:
- ESR1, ESR2 (PMID 15671561)

Compound: TS 108 (MeSH C482068)
